Organism: Pseudomonas putida KT2440
Source: CollecTF

Repressed targets (3):
- PP_0481: site ATTGTTTATTTCTATTGATGTAAGTCATGTAATGAAT at NC_002947.3:564405-564441, Ad-hoc quantitative phenotype observation, EMSA, qRT-PCR [RNA], Visual sequence inspection, PMID 17107553
- PP_3668: site ACAGAGCCAGCCTATCAGGCTCCAACAGCCACTCTAT at NC_002947.3:4170108-4170144, Ad-hoc quantitative phenotype observation, EMSA, qRT-PCR [RNA], Visual sequence inspection, PMID 17107553
- PP_2439: site ATAGCCAAAACCAATCGAAAGCATGAGCTTTGCCAAT at NC_002947.3:2786878-2786914, EMSA, qRT-PCR [RNA], Visual sequence inspection, PMID 17107553

Regulon: OxyR regulon
Regulator gene: Q88C74
